Carnosinuria, Carnosinemia
Source: PathBank, through Pathway Commons. Organism: Homo sapiens.
Pathway Commons derived these pairs by rule from the database's reactions. Any PMIDs belong to those reactions, and may not test the pair.

Binary relations derived from the pathway's reactions:
ABAT catalyses a step that precedes the step catalysed by ALDH6A1 [PMID 1527093, 6418146, 10947204, 11238307, 15304357].
ALDH2 catalyses a step that precedes the step catalysed by ABAT [PMID 15304357].
Each of CNDP1, GAD1 catalyses a step that precedes the step catalysed by UPB1.
DPYD catalyses a step that precedes the step catalysed by DPYS [PMID 1512248, 8083224, 8221682, 8973361, 9718352, 14705962].
DPYS catalyses a step that precedes the step catalysed by DPYD; UPB1 [PMID 9718352, 10989446, 11508704, 15385443].
UPB1 catalyses a step that precedes the step catalysed by ABAT [PMID 11238307, 11508704]; DPYS.
Each of Coenzyme A, NAD(+), 3-oxopropanoic acid is consumed under control of ALDH6A1.
Each of water, anserine is consumed under control of CNDP1.
trimethylenediamine is consumed under control of AOC3.
carnosine is consumed under control of CNDP1 [PMID 4026801].
5,6-dihydrouracil is consumed under control of DPYD [PMID 1512248, 8221682]; DPYS [PMID 8973361, 9718352].
ammonia is consumed under control of UPB1.
beta-alanine is consumed under control of ABAT [PMID 15304357]; UPB1.
L-aspartic acid is consumed under control of GAD1.
uracil is consumed under control of DPYD [PMID 1512248, 8083224, 8221682, 14705962].
3-aminopropanal is consumed under control of ALDH2.
N-carbamoyl-beta-alanine is consumed under control of DPYS, UPB1.
2-oxoglutaric acid is consumed under control of ABAT.
Each of Coenzyme A, NAD(+), 3-oxopropanoic acid is used to produce NADH, acetyl-CoA, carbon dioxide.
water is used to produce L-histidine, beta-alanine.
trimethylenediamine is used to produce 3-aminopropanal, ammonia, hydrogen peroxide.
carnosine is used to produce L-histidine, beta-alanine [PMID 4026801].
5,6-dihydrouracil is used to produce uracil [PMID 1260500, 1512248, 8221682]; N-carbamoyl-beta-alanine.
ammonia is used to produce N-carbamoyl-beta-alanine.
beta-alanine is used to produce 3-oxopropanoic acid, L-glutamic acid, N-carbamoyl-beta-alanine.
L-aspartic acid is used to produce beta-alanine.
uracil is used to produce 5,6-dihydrouracil [PMID 1260500, 1512248, 8083224, 8221682].
3-aminopropanal is used to produce beta-alanine [PMID 12586697].
N-carbamoyl-beta-alanine is used to produce 5,6-dihydrouracil, ammonia, beta-alanine.
anserine is used to produce N(pros)-methyl-L-histidine, beta-alanine.
2-oxoglutaric acid is used to produce 3-oxopropanoic acid, L-glutamic acid.
ABAT controls production of 3-oxopropanoic acid, L-glutamic acid.
Each of ALDH2, GAD1 controls production of beta-alanine.
ALDH6A1 controls production of NADH, acetyl-CoA, carbon dioxide.
AOC3 controls production of ammonia [PMID 9653080, 16081681, 17400359, 19588076]; hydrogen peroxide [PMID 2051998, 3111885, 4156831, 7040832, 8255365, 8920635 and 19 more]; 3-aminopropanal [PMID 8920635, 9653080, 15035803].
CNDP1 controls production of L-histidine, beta-alanine [PMID 4026801]; N(pros)-methyl-L-histidine.
DPYD controls production of 5,6-dihydrouracil [PMID 1512248, 8083224, 8221682, 14705962]; uracil [PMID 1512248, 8221682].
DPYS controls production of 5,6-dihydrouracil, N-carbamoyl-beta-alanine.
UPB1 controls production of N-carbamoyl-beta-alanine, ammonia, beta-alanine.
Coenzyme A reacts with 3-oxopropanoic acid, NAD(+).
water reacts with carnosine.
NAD(+) reacts with 3-oxopropanoic acid.
ammonia reacts with beta-alanine, carbon dioxide.
carbon dioxide reacts with beta-alanine.
beta-alanine reacts with 2-oxoglutaric acid.

Genes (9): ABAT, ALDH2, ALDH6A1, AOC3, CNDP1, DPYD, DPYS, GAD1, UPB1
Small molecules (22): 2-oxoglutaric acid; 3-aminopropanal; 3-oxopropanoic acid; 5,6-dihydrouracil; Coenzyme A; L-aspartic acid; L-glutamic acid; L-histidine; N(pros)-methyl-L-histidine; N-carbamoyl-beta-alanine; NAD(+); NADH; acetyl-CoA; ammonia; anserine; beta-alanine; carbon dioxide; carnosine; hydrogen peroxide; trimethylenediamine; uracil; water